Automatic matches of the figure's words to Homo sapiens gene names (unchecked): TLR2, TLR4, MYD88, IRAK1, IRAK4, TRAF2, TRAF3, TRAF6

Caption: Mechanism of probiotic targetingTLR2/TLR4 /NF-κB signaling pathway to prevent inflammatory changes and mastitis. Probiotics inhibit IKK, thereby preventing phosphorylation of IκBα. Furthermore, IκBα super-repressor specifically prevent NF-κB subunits p65 and p50 and other members from entering the nucleus
Paper: Bioactive Compounds and Probiotics Mitigate Mastitis by Targeting NF-κB Signaling Pathway. Muhammad Zahoor Khan, et al. Biomolecules. 2024 Aug;14(8). PMC11352841, F3
Pathway figure: Probiotic targetingTLR2/TLR4 /NFKB signaling pathway to prevent inflammatory changes and mastitis
